Curated chemical-gene interactions, Comparative Toxicogenomics Database
Organism: Rattus norvegicus

Effects on cell and tissue processes:
- the compound inhibits the reaction [Baclofen affects excitatory postsynaptic potential], in Neurons (PMID 11738257)
- the compound inhibits the reaction [Baclofen affects the reaction [Kynurenic Acid results in increased inhibitory postsynaptic potential]], in Supraoptic Nucleus, Neurons (PMID 9497428)
- the compound inhibits the reaction [Baclofen results in decreased inhibitory postsynaptic potential], in Purkinje Cells, Axons (PMID 8544987)
- the compound inhibits the reaction [Baclofen results in decreased inhibitory postsynaptic potential], in Neurons (PMID 11738257)
- the compound inhibits the reaction [Baclofen affects regulation of blood pressure], in Arteries (PMID 7882186)

Compound: CGP 35348 (MeSH C066430)
